MNXR146276: RE1978

Reaction: (5Z,8Z,11Z,14Z)-eicosatetraenoate + ethanolamine = N-(5Z,8Z,11Z,14Z-eicosatetraenoyl)-ethanolamine + H2O
Mass and charge balanced.
Compounds:
- (5Z,8Z,11Z,14Z)-eicosatetraenoate (MNXM1107770; chebi:32395), C20H31O2, charge -1, SMILES CCCCC/C=C\C/C=C\C/C=C\C/C=C\CCCC(=O)[O-]
- ethanolamine (MNXM218; chebi:57603), C2H8NO, charge 1, SMILES [NH3+]CCO
- N-(5Z,8Z,11Z,14Z-eicosatetraenoyl)-ethanolamine (MNXM737355; chebi:2700), C22H37NO2, charge 0, SMILES CCCCC/C=C\C/C=C\C/C=C\C/C=C\CCCC(=O)NCCO
- H2O (WATER; mnx:WATER), H2O, charge 0, SMILES [H]O[H]
EC numbers: 3.5.1.4 (amidase); 3.5.1.99 (fatty acid amide hydrolase)

The same reaction in each source database:
- BiGG RE1978C (RE1978): Ethanolamine + Arachidonic acid = H2O H2O + Anandamide
- KEGG R09536 (fatty acylamide amidohydrolase): Anandamide + H2O <=> Arachidonate + Ethanolamine
- MetaCyc RXN6666-2: anandamide + H2O => arachidonate + ethanolamine
- Rhea 26136: N-(5Z,8Z,11Z,14Z-eicosatetraenoyl)-ethanolamine + H2O = ethanolamine + (5Z,8Z,11Z,14Z)-eicosatetraenoate
- SABIO-RK 7929: H2O + Anandamide = Ethanolamine + Arachidonate
- ModelSEED rxn16378 (fatty acylamide amidohydrolase; FAAH; R09536; anandamide amidohydrolase; fatty acid amide hydrolase; oleamide hydrolase): H2O + Anandamide = Aminoethanol + Arachidonate
- ModelSEED rxn26999 (FAAH; RXN6666-2.e; anandamide amidohydrolase; fatty acid amide hydrolase; fatty acylamide amidohydrolase; oleamide hydrolase): H2O + Anandamide = Aminoethanol + Arachidonate
- VMH RE1978C: Water + Anandamide => arachidonate + Ethanolamine
